Pathway figure: Novel Implications of MicroRNAs, Long Non-coding RNAs and Circular RNAs in Drug Resistance of Esophageal Cancer
Paper: Novel Implications of MicroRNAs, Long Non-coding RNAs and Circular RNAs in Drug Resistance of Esophageal Cancer. Ling Wei, et al. Front Cell Dev Biol. 2021;9:764313. PMC8645845, F2
Candidate Homo sapiens genes, from OCR of the figure and alias matching: ADM, MIR634, PART1, TUG1, LINC01419, VLDLR, POU3F3

Caption: An outlined diagram of miRNAs, lncRNAs, and circRNA involved in the drug resistance of esophageal cancer. Multiple miRNAs, lncRNAs, and circRNA have been found to be linked to the drug resistance of esophageal cancer through altering cell proliferation, apoptosis, DNA damage repair, cell cycle progression, autophagy, cancer stem cell, and epithelial-mesenchymal transition via modulating corresponding target genes and signaling pathway.
